The proposed biosynthetic pathway of pungenol and the enzymatic activity of PgUGT5b
A Conifer UDP-Sugar Dependent Glycosyltransferase Contributes to Acetophenone Metabolism and Defense against Insects. Melissa H. Mageroy, et al. Plant Physiol. 2017 Oct;175(2):641-651. PMC5619895, F6

The proposed biosynthetic pathway of pungenol and the enzymatic activity of PgUGT5b. A, Proposed biosynthetic pathway of pungenol from caffeic acid based on feeding experiments with 14C-labeled precursors in spruce () and based on a predicted biosynthetic pathway for acetovanillone (). The gray arrows represent proposed enzyme-catalyzed reactions that remain to be confirmed. The enzyme activity of PgβGLU1 was described previously by . B, PgUGT5b utilizes pungenol, quercetin, and kaempferol as substrates. Pungenin appears to be the major product of PgUGT5b, as indicated by the thick black arrow. Isopungenin, quercetin glucosides, and kaempferol glucosides are additional products of PgUGT5b. The undulating line indicates that the exact position of glucosylation is not know for the quercetin glucosides or the kaempferol glucosides.

Candidate Homo sapiens genes, from OCR of the figure and alias matching: POLL
